9,10-DHOA (cpd10525) in ModelSEED biochemistry

formula C18H33O4, charge -1, mass 313.0; SMILES CCCCC/C=C\CC(O)C(O)CCCCCCCC(=O)[O-]; InChIKey XEBKSQSGNGRGDW-YFHOEESVSA-M

Synonyms: (+/-)9,10-DHOA; (+/-)9,10-DiHOME; (12Z)-9,10-dihydroxydec-12-enoate; (12Z)-9,10-dihydroxydec-12-enoic acid; (12Z)-9,10-Dihydroxyoctadec-12-enoic acid; (12Z)-9,10-dihydroxyoctadec-12-enoate; (12Z)-9,10-dihydroxyoctadecenoate; 9,10-DHOME

KEGG C14828; MetaCyc CPD-24201; ChEBI 84027

Formed in:
- H2O + 9(10)-EpOME <=> 9,10-DHOA (rxn04925, EC 3.3.2.-)
- H2O + 9,10-epoxy-12-cis-octadecenoate <=> 9,10-DHOA (rxn51845)